Operon: glyW-cysT-leuZ
Species: Escherichia coli K-12 MG1655
Database: RegulonDB 14.5
Location: 1991748-1992117, reverse strand
Promoter sequences: the transcription start is the capital letter

Genes in order:
1. glyW (b1911): tRNA-Gly(GCC)
2. cysT (b1910): tRNA-Cys(GCA)
3. leuZ (b1909): tRNA-Leu(UAA)
4. 3'ETS-leuZ (b4759): small regulatory RNA 3'ETSleuZ

Transcription units:
- glyW, cysT, leuZ, 3'ETS-leuZ, from promoter glyWp (sigma70), start -63 from glyW, sequence tcaaaagtggtgaaaaatatcgttgactcatcgcgccaggtaagtagaatgcaacgcatcGaacggcggcactgattgcca; ends at a mapped terminator. Strong evidence, PMID 12000793.
